Reaction: 2 conjugated Biliverdin (MNXM1137483) + 2 H2O (WATER) = 2 conjugated Bilirubin (MNXM1137484) + O2 (MNXM735438)
Not balanced or not checked.
Compounds:
- conjugated Biliverdin (MNXM1137483; sabiorkM:32155)
- H2O (WATER; mnx:WATER), H2O, charge 0, SMILES [H]O[H]
- conjugated Bilirubin (MNXM1137484; sabiorkM:32156)
- O2 (MNXM735438; chebi:15379), O2, charge 0, SMILES O=O

The same reaction in each source database:
- SABIO-RK: O2 + 2 conjugated Bilirubin = 2 H2O + 2 conjugated Biliverdin

Names: bilirubin oxidase
EC numbers: 1.3.3.5 (bilirubin oxidase)
Source identifiers: SABIO-RK 15797
MetaNetX MNXR195181
